Reaction: (1R)-(2-amino-1-hydroxyethyl)phosphonate ammonia-lyase
KEGG reaction R13195

[Equation]
(1R)-(2-Amino-1-hydroxyethyl)phosphonate <=> Phosphonoacetaldehyde + Ammonia

[Compounds]
* Ammonia (C00014, NH3)
* Phosphonoacetaldehyde (C03167, C2H5O4P)
* (1R)-(2-Amino-1-hydroxyethyl)phosphonate (C22696, C2H8NO4P)

[Pathways]
* Phosphonate and phosphinate metabolism (map00440)

[Enzymes]
* (R)-1-hydroxy-2-aminoethylphosphonate ammonia-lyase (EC 4.3.1.33)

[Orthologs]
* (R)-1-hydroxy-2-aminoethylphosphonate ammonia-lyase (pbfA, K26913)

[Comment]
* two-step reaction (see R13193+R13194)

[Cross-references]
* RHEA: 72882
